Omega-oxo-fatty acids
=====================

SwissLipids class SLM:000389430.
Parent class: oxo-fatty acid
Formula: C2HO3R
SMILES: [O-]C(=O)[*]C=O
ChEBI: CHEBI:76309
Lipid structures in the class: 4